Complex: CASC3-EIF4A3 complex
Species: Homo sapiens
Database: CORUM
Description: The 3.0 Angstroem resolution structure of the eIF4AIII-Btz subcomplex reveals a dramatic conformational change of the helicase domains as compared to EJC bound eIF4AIII. More generally, the authors propose that similarly to what observed for protein kinases, members of the DEAD-box family of proteins are likely to adopt a similar structure in their 'on' state (when bound to ATP and RNA) despite having different conformations in their 'off' states.
Synonyms: eIF4AIII-Btz complex; EIF4A3-MLN51 complex
Functions: regulation of mRNA stability
Cell line: in vitro
Purification: molecular sieving; x-ray crystallography
Reference: PMID 16923391

Subunits (2):
- CASC3 (CASC3 exon junction complex subunit): Protein CASC3
- EIF4A3 (eukaryotic translation initiation factor 4A3): Eukaryotic initiation factor 4A-III
